HOE 140, desArg(10)-
Rattus norvegicus, Comparative Toxicogenomics Database, MeSH C078665

Interactions in context:
- [HOE 140, desArg(10)- binds to and results in decreased activity of BDKRB1 protein] which results in decreased susceptibility to Streptozocin (PMID 17989505)
- [HOE 140, desArg(10)- binds to and results in decreased activity of BDKRB1 protein] which results in decreased susceptibility to Vincristine (PMID 17989505)
